Reaction: CO2 (MNXM13) + 3-methylbutanal (MNXM1711) = 2-Keto-4-methylpentanoic acid (MNXM165953)
Not balanced or not checked.
Compounds:
- CO2 (MNXM13; chebi:16526), CO2, charge 0, SMILES O=C=O
- 3-methylbutanal (MNXM1711; chebi:16638), C5H10O, charge 0, SMILES CC(C)CC=O
- 2-Keto-4-methylpentanoic acid (MNXM165953; sabiorkM:26089)

The same reaction in each source database:
- SABIO-RK: 2-Keto-4-methylpentanoic acid = CO2 + 3-Methylbutanal

Names: benzoylformate decarboxylase
EC numbers: 4.1.1.7 (benzoylformate decarboxylase)
Source identifiers: SABIO-RK 10931
MetaNetX MNXR141444
